Reaction: 4alpha-methylzymosterol + NADP(+) = 3-dehydro-4alpha-methylzymosterol + H(+) + NADPH
Mass and charge balanced.
Compounds:
- 4alpha-methylzymosterol (MNXM1104216; chebi:1949), C28H46O, charge 0, SMILES CC(C)=CCC[C@@H](C)[C@H]1CC[C@H]2C3=C(CC[C@]12C)[C@@]1(C)CC[C@H](O)[C@@H](C)[C@@H]1CC3
- NADP(+) (MNXM5; chebi:58349), C21H25N7O17P3, charge -3, SMILES NC(=O)C1=CC=C[N+]([C@@H]2O[C@H](COP(=O)([O-])OP(=O)([O-])OC[C@H]3O[C@@H](N4C=NC5=C4N=CN=C5N)[C@H](OP(=O)([O-])[O-])[C@@H]3O)[C@@H](O)[C@H]2O)=C1
- 3-dehydro-4alpha-methylzymosterol (MNXM1371246; chebi:136486), C28H44O, charge 0, SMILES CC(C)=CCC[C@@H](C)[C@H]1CC[C@H]2C3=C(CC[C@]12C)[C@@]1(C)CCC(=O)[C@@H](C)[C@@H]1CC3
- H(+) (MNXM1; mnx:PROTON), H, charge 1, SMILES [H+]
- NADPH (MNXM738702; chebi:57783), C21H26N7O17P3, charge -4, SMILES NC(=O)C1=CN([C@@H]2O[C@H](COP(=O)([O-])OP(=O)([O-])OC[C@H]3O[C@@H](N4C=NC5=C4N=CN=C5N)[C@H](OP(=O)([O-])[O-])[C@@H]3O)[C@@H](O)[C@H]2O)C=CC1

The same reaction in each source database:
- KEGG: 3-Keto-4-methylzymosterol + NADPH + H+ <=> 4alpha-Methylzymosterol + NADP+
- MetaCyc: 4alpha-methyl-zymosterol + NADP+ <= H+ + 3-dehydro-4-methylzymosterol + NADPH
- Rhea: 3-dehydro-4alpha-methylzymosterol + NADPH + H(+) = 4alpha-methylzymosterol + NADP(+)
- ModelSEED: NADPH + H+ + 3-Keto-4-methylzymosterol = NADP + 4-methylzymosterol

Names: 4alpha-methylzymosterol:NADP+ 3-oxidoreductase; R07495; RXN66-314.r; 3beta-hydroxysteroid 3-dehydrogenase
EC numbers: 1.1.1.270 (3beta-hydroxysteroid 3-dehydrogenase)
Source identifiers: KEGG R07495, MetaCyc RXN66-314, Rhea 36379, ModelSEED rxn14019, ModelSEED rxn26931
MetaNetX MNXR111123
